Possible Homo sapiens genes, matched automatically to the figure's text: CD63, TSG101, CD81, CD9

Caption: Biogenesis and functional roles of intestinal exosomes. Exosome formation in intestinal epithelial cells (IECs) via the ESCRT-mediated multivesicular body (MVB) pathway. These exosomes, enriched with cytokines (TNF-α, IL-6), miRNAs (miR-155, miR-146a), and proteins (CD63, TSG101, HSP70), regulate intercellular communication, immune responses, gut homeostasis, and microbiota–host interactions, while also contributing to proinflammatory signaling and immune cell activation
Paper: Endoplasmic reticulum stress and exosomes secretion in the pathogenesis of inflammatory bowel disease: a concise summary of research findings. Ashiq Shibili P, et al. Front Pharmacol. 2025 Nov 26;16(NA). PMC12689314, F3
Pathway figure: Biogenesis and functional roles of intestinal exosomes
